# IRF7
Type: protein
Organism: Homo sapiens
Identifier: Q92985
Protein name: Interferon regulatory factor 7

Curated causal relations that act on it:
1. CHUK (Inhibitor of nuclear factor kappa-B kinase subunit alpha) up-regulates IRF7 by phosphorylation.
  Evidence (PMID 16612387; Homo sapiens): Ikkalfa associated with and phosphorylated and activate interferon regulatory factor-7 (irf7), which is required for interferon-alfa (ifnalfa) production.
2. IKBKE (Inhibitor of nuclear factor kappa-B kinase subunit epsilon) up-regulates IRF7 by phosphorylation at Ser471 (GTQREGVsSLDSSSL), Ser472 (TQREGVSsLDSSSLS).
  Evidence (PMID 10893229; Homo sapiens): In response to a viral infection, phosphorylated on ser-477 and ser-479 by tbk1 and ikbke1. Phosphorylation, and subsequent activation is inhibited by vaccinia virus protein e3.
3. IRAK1 (Interleukin-1 receptor-associated kinase 1) up-regulates the activity of IRF7 by phosphorylation.
  Evidence (PMID 15767370; Homo sapiens): These data indicate that IRAK-1, but not IRAK-4, phosphorylates IRF7 in vitro.
4. TBK1 (Serine/threonine-protein kinase TBK1) up-regulates the activity of IRF7 by phosphorylation at Ser479 (SLDSSSLsLCLSSAN).
  Evidence (PMID 22787218; Homo sapiens): In most cell types, IRF7 is phosphorylated and activated by IKKε and TBK1 after viral infection. We found that phosphorylation of IRF7 on Ser477 and Ser479 by IKKε or TBK1 is inhibited by ORF45.
5. STAT1 (Signal transducer and activator of transcription 1-alpha/beta) increases the expression of IRF7 by transcriptional regulation (indirect).
  Evidence (PMID 16628196; Homo sapiens, keratinocyte): The activation of STAT1 by IFNs not only induces chemokine production, but also results in the expression of IRF-7 and TLR3, thus amplifying the dsRNA-provoked reaction in a positive-feedback manner during viral infection.
6. TRAF6 (TNF receptor-associated factor 6) up-regulates the activity of IRF7 by ubiquitination.
  Evidence (PMID 29202128; Homo sapiens): We have shown that TRAF6 E3 ligase promotes IRF7 K63-linked ubiquitination that is required for EBV LMP1 activation of IRF7 [ xref ]; however, A20, a member with both E3 ligase and deubiquitinase activities in the OTU family, inhibits LMP1-stimulated IRF7 activity by acting as a deubiquitinase [ xref ].
7. Host translation inhibitor nsp1 (Replicase polyprotein 1ab, Severe acute respiratory syndrome-related coronavirus) down-regulates the activity of IRF7 (indirect).
  Evidence (PMID 17715225; Homo sapiens): SARS-CoV nsp1 inhibits virus-dependent activation of IRF3 and IRF7.
8. TRIM59 (Tripartite motif-containing protein 59) down-regulates the activity of IRF7 (indirect).
  Evidence (PMID 22588174; Homo sapiens, HeLa cell, HEK-293T cell): TRIM59 also inhibited the phosphorylation of IRF3 and IRF7, which induces dimerization, suggesting that TRIM59 negatively regulates kinases for IRF3/7 (IKKe/TBK1) or their upstream signal
9. BZLF1 (Lytic switch protein BZLF1, Human herpesvirus 4 strain B95-8) down-regulates the activity of IRF7 by binding.
  Evidence (PMID 20381110; Homo sapiens, HEK-293T cell): We have shown that Epstein-Barr virus (EBV) IE protein Zta (BZLF1) physically interacts with IRF7, inhibiting its ability to activate the IFN-α, IFN-β, and Tap2 promoters
10. LF2 (Protein LF2, Human herpesvirus 4 strain B95-8) down-regulates the activity of IRF7 by binding.
  Evidence (PMID 18987133; Homo sapiens, HEK-293T cell): EBV LF2 tegument protein specifically interacts with the central inhibitory association domain of IRF7, and this interaction leads to inhibition of the dimerization of IRF7, which suppresses IFN-alpha production and IFN-mediated immunity.
11. LMP1 (Latent membrane protein 1, Human herpesvirus 4 strain B95-8) down-regulates the activity of IRF7 by sumoylation.
  Evidence (PMID 22951831; Homo sapiens, HEK-293T cell): One mechanism by which LMP1 regulates cellular activation is through the induction of protein posttranslational modifications. We have now identified a specific target of LMP1-induced sumoylation, interferon regulatory factor 7 (IRF7). We hypothesize that during EBV latency, LMP1 induces the sumoylation of IRF7, limiting its transcriptional activity and modulating the activation of innate immune responses.
12. UBE2I (SUMO-conjugating enzyme UBC9) down-regulates the activity of IRF7 by sumoylation at Lys452 (EKSLVLVkLEPWLCR).
  Evidence (PMID 22951831; Homo sapiens, HEK-293T cell): One mechanism by which LMP1 regulates cellular activation is through the induction of protein posttranslational modifications. We have now identified a specific target of LMP1-induced sumoylation, interferon regulatory factor 7 (IRF7). We hypothesize that during EBV latency, LMP1 induces the sumoylation of IRF7, limiting its transcriptional activity and modulating the activation of innate immune responses. We recently documented that LMP1 induces a third major protein modification by physically interacting with the SUMO-conjugating enzyme Ubc9 through CTAR3 and inducing the sumoylation of cellular proteins in latently infected cells. we identified that IRF7 is sumoylated at lysine 452.
13. BRLF1 (Replication and transcription activator, Human herpesvirus 4 strain B95-8) represses the expression of IRF7 by transcriptional regulation.
  Evidence (PMID 20381110; Homo sapiens, HEK-293T cell): EBV Rta selectively down-regulates the expression of IRF3 and IRF7, the main regulators of the Type I IFNs.
14. TRIM21 (E3 ubiquitin-protein ligase TRIM21) destabilizes IRF7 by ubiquitination.
  Evidence (PMID 20668674; Homo sapiens): Furthermore, this Ro52 mediated degradation of IRF7 was inhibited in the presence of MG132, a proteasome inhibitor, indicating that IRF7 is targeted to the proteasome for degradation (XREF_FIG). Ro52 ubiquitinates IRF7 in a dose dependent manner.